Operon: fbpA to fbpB operon
Species: Bacillus subtilis 168
Database: SubtiWiki

Genes in order:
1. fbpA (BSU_04536): Fur-regulated basic protein, acts as RNA chaperone for [a gene]
2. fbpB (BSU_04530): Fur-regulated basic protein, acts as RNA chaperone for [a protein], response to iron limitation

Repressed by: fur
